Fatty acid degradation; rn00310 Lysine degradation; rn00380 Tryptophan metabolism; rn00650 Butanoate metabolism; rn00720 Carbon fixation pathways in prokaryotes; rn01100 Metabolic pathways; rn01120 Microbial metabolism in diverse environments; rn01200 Carbon metabolism; rn01212 Fatty acid metabolism in Acinetobacter baumannii ATCC 19606 = CIP 70.34 = JCM 6841
Subsystem of Curated model of A. baumannii ATCC 19606 (BioModels MODEL2406250008), a genome-scale metabolic model of Acinetobacter baumannii ATCC 19606 = CIP 70.34 = JCM 6841. It holds 1 reaction and 3 genes.

1. (S)-3-Hydroxybutanoyl-CoA:NAD+ oxidoreductase, EC 1.1.1.35
   (S)-3-Hydroxybutanoyl-CoA + NAD+ <-> Acetoacetyl-CoA + NADH + H+  (cytoplasm)
   Genes: PROKKA_03590 or PROKKA_02492 or PROKKA_00821

Genes: PROKKA_03590, PROKKA_02492, PROKKA_00821